Kinetic measurements of one enzymatic reaction
Thermotoga maritima: adenosylhomocysteinase (EC 3.3.1.1), ahcY (O51933). Source: Structure-based activity prediction for an enzyme of unknown function (PMID 17603473).
  forward direction; rate law Michaelis-Menten; recombinant; pH 8, 30 °C; concentration(unknown compound) 1.3e-05 M, kcat/Km(S-Inosyl-L-homocysteine) 28 ± 4 M^-1 s^-1, kcat 0.14 ± 0.02 s^-1, Km(S-Inosyl-L-homocysteine) 0.00014 ± 2e-05 M

Reaction: H2O + S-Inosyl-L-homocysteine <-> Inosine + L-Homocysteine (SABIO-RK)
MetaNetX Reaction: MNXR171384
Rhea Reaction: 59831
MetaCyc Reaction: RXN-20698